Curated chemical-gene interactions, Comparative Toxicogenomics Database
Organism: Lutjanus peru

The compound results in increased expression of mRNA:
- CASP2, CASP3, CASP7, GZMA, PRF1 (PMID 31207538)

Effects on cell and tissue processes:
- the compound results in decreased cellular metabolic process, in Leukocytes (PMID 31207538)
- the compound affects reactive oxygen species metabolic process, in Leukocytes, Intracellular Space (PMID 31207538)
- [the compound affects reactive oxygen species metabolic process] which results in increased abundance of Reactive Oxygen Species, in Leukocytes, Intracellular Space (PMID 31207538)

Compound: Arsenic Trioxide (MeSH D000077237)
